# 2,4,6-Trimethylaniline
KEGG compound C19540

## Properties
Formula: C9H13N
Exact mass: 135.1048
Mol weight: 135.21

## Cross-references
CAS: 88-05-1
PubChem: 124490212
ChEBI: 82545
